Nos2 (MGI:MGI:97361)
Organism: Mus musculus
Type: Gene Ontology causal activity model

Annotated activities:
- Nos2 acts causally upstream of or within obsolete cellular response to organic cyclic compound [PMID 19414010]
- Nos2 acts causally upstream of or within superoxide metabolic process [PMID 12933833]
- Nos2 acts causally upstream of or within not ovulation from ovarian follicle [PMID 11779605]
- Nos2 acts causally upstream of or within regulation of cell population proliferation (occurs in small intestine) [PMID 11731407]
- Nos2 acts causally upstream of or within response to bacterium [PMID 23012479]
- Nos2 acts causally upstream of or within cellular response to type II interferon [PMID 18025219]
- Nos2 acts causally upstream of or within cellular response to cytokine stimulus [PMID 19414010]
- Nos2 acts causally upstream of or within cellular response to lipopolysaccharide [PMID 18025219]
- Nos2 acts causally upstream of or within defense response to bacterium [PMID 12933833]
- Nos2 acts causally upstream of or within cellular response to xenobiotic stimulus [PMID 24486487]
- Nos2 acts causally upstream of or within response to hypoxia [PMID 12960352]
- Nos2 acts causally upstream of or within regulation of cell population proliferation (occurs in intestine) [PMID 11606502]
- Nos2 has protein binding; input Actn4 [PMID 12960352]
Other statements:
- Nos2 (located in cortical cytoskeleton) [PMID 12960352]
- Nos2 (located in cytoplasm (part of oocyte)) [PMID 11732991]
- Nos2 (located in cytoplasm) [PMID 12960352]
- Nos2 (located in perinuclear region of cytoplasm) [PMID 12960352]